Unknown-Quinols (cpd29616) in ModelSEED biochemistry

Formed in:
- 2 e- + Unknown-Quinones <=> Unknown-Quinols (rxn30987)
- DL-Glyceryl 1-phosphate + Unknown-Quinones <=> Glycerone-phosphate + Unknown-Quinols (rxn30988)